Organism: Escherichia coli K-12
EC: 3.5.1.18
Copies in the complex: 4

Function
Involved in metallopeptidase activity. Catalyzes the hydrolysis of N-succinyl-L,L- diaminopimelic acid (SDAP), forming succinate and LL-2,6- diaminoheptanedioate (DAP), an intermediate involved in the bacterial biosynthesis of lysine and meso-diaminopimelic acid, an essential component of bacterial cell walls.

Reactions catalysed
N-Succinyl-L,L-2,6-diaminopimelate + Water => Succinic acid + L,L-diaminopimelate

Enzyme or complex: N-succinyl-L-diaminopimelate desuccinylase (Succinyl-diaminopimelate desuccinylase, dapE, UniProt P0AED7)